Subunit: PPP2R5A
Organism: Homo sapiens

Complexes listed under this subunit:
HT_DM_Cluster90: PPP2R5C, PPP2R5D, PPP2R5A, PPP2R5B, PPP2R5E, SLC25A40, SLC25A39 [Compleat; PMID 22036573]